Candidate Homo sapiens genes, from OCR of the figure and alias matching: IFNG, SOD1, HLA-DRB1, TRIB3, ATF4

Caption: The integrated stress response in neurodegenerative disorders. The integrated stress response (ISR) can be initiated upon sensing ER stress. In Multiple Sclerosis (MS), IFNγ is shown to induce ER stress in myelinating oligodendrocytes (OLs) via the phosphorylation of PERK and eIF2α. The main downstream markers identified in lesions of human MS and the MS animal model EAE (experimental autoimmune encephalomyelitis) are CHOP and BiP. EAE studies show that the ISR can be either detrimental for developing oligodendrocytes or cytoprotective for neurons and mature oligodendrocytes. In Alzheimer’s Disease (AD), the formation of amyloid beta (Aβ) plaques and Tau protein aggregates can initiate ISR primarily through PERK and PKR. ISR markers such as p-PERK and p-eIF2α have been found mainly in the frontal cortex and hippocampus. Evidence implicates PERK activation as either neuroprotective by mitigating Aβ- and tau-induced neuronal death (neuron in green) or cytotoxic by promoting tau phosphorylation and aggregation that lead to neuronal damage (neuron in red). In Parkinson’s Disease (PD), α synuclein and Lewy bodies promote the initiation of the ISR via PERK and HRI phosphorylation. ISR markers are commonly found in the affected substantia nigra and dopaminergic neurons. The PERK-ATF4 signaling pathway is relevant in PD. The involvement of ATF4 in the transcription of Parkin (a pro-survival protein) indicates a cytoprotective role (neuron in green). However, excessive ATF4 activity may contribute to neuronal death by promoting the transcription of pro-apoptotic factors such as Trib3 and CHOP (neuron in red). In Amyotrophic Lateral Sclerosis (ALS) motor neurons in the spinal cord are primarily affected. The ISR is activated by protein aggregation, induced mainly by mutations in TDP-43, SOD1, and FUS. The main markers observed in ALS models and human ALS samples are p-eIF2α, ATF4, CHOP, and BiP. The ISR is mostly detrimental in ALS, and the activation of CHOP in ALS models is linked to apoptosis and neurodegeneration (neuron in red). Figure was created in BioRender
Paper: The integrated stress response in neurodegenerative diseases. Maria Astrid Bravo-Jimenez, et al. Mol Neurodegener. 2025;20(NA). PMC11837473, F3
Pathway figure: Integrated stress response in neurodegenerative disorders
